Ammonium phosphate (NF)
KEGG drug D02921

Properties:
* Formula: HPO4. 2NH4
* Exact mass: 132.0300
* Mol weight: 132.06

Efficacy:
* Pharmaceutic aid

Cross-references:
* CAS: 7783-28-0
* PubChem: 17397078
* LigandBox: D02921
* J-GLOBAL: J43.652F
